MNXR131438: reaction in the MetaNetX namespace

Reaction: L-alanine + S-sulfanyl-acceptor = L-cysteine + Acceptor
Not balanced or not checked.
Compounds:
- L-alanine (MNXM1105732; chebi:57972), C3H7NO2, charge 0, SMILES C[C@H]([NH3+])C(=O)[O-]
- S-sulfanyl-acceptor (MNXM169080; sabiorkM:27905)
- L-cysteine (MNXM738068; chebi:35235), C3H7NO2S, charge 0, SMILES [NH3+][C@@H](CS)C(=O)[O-]
- Acceptor (MNXM8975; keggC:C00028)
EC numbers: 2.8.1.7 (cysteine desulfurase); 4.4.1.16 (selenocysteine lyase)

The same reaction in each source database:
- SABIO-RK 12679: L-Cysteine + Acceptor = L-Alanine + S-sulfanyl-acceptor
